MNXR103498: RE1062

Reaction: Neurotensin + H2O = Neurotensin 1-10 + (2R)-2-{[(2S)-2-{[(2R)-2-amino-1-hydroxy-3-(4-hydroxyphenyl)propylidene]amino}-1-hydroxy-3-methylpentylidene]amino}-4-methylpentanoic acid
Not balanced or not checked.
Compounds:
- Neurotensin (MNXM1105073; biggM:C01836)
- H2O (WATER; mnx:WATER), H2O, charge 0, SMILES [H]O[H]
- Neurotensin 1-10 (MNXM64522; biggM:CE2862), C57H91N18O16, charge 1, SMILES CC(C)C[C@@H](NC(=O)[C@H]1CCC(=O)N1)C(=O)N[C@@H](CC1=CC=C(O)C=C1)C(=O)N[C@H](CCC(=O)[O-])C(=O)N[C@H](CC(N)=O)C(=O)N[C@H](CCCC[NH3+])C(=O)N1CCC[C@H]1C(=O)N[C@@H](CCCNC(N)=[NH2+])C(=O)N[C@H](CCCNC(N)=[NH2+])C(=O)N1CCC[C@H]1C(=O)[O-]
- (2R)-2-{[(2S)-2-{[(2R)-2-amino-1-hydroxy-3-(4-hydroxyphenyl)propylidene]amino}-1-hydroxy-3-methylpentylidene]amino}-4-methylpentanoic acid (MNXM64523; chebi:185343), C21H33N3O5, charge 0, SMILES CCC(C)[C@H](NC(=O)[C@H](N)CC1=CC=C(O)C=C1)C(=O)N[C@H](CC(C)C)C(=O)O

The same reaction in each source database:
- BiGG RE1062C (RE1062): Neurotensin 1-10; Pglu-Leu-Tyr-Glu-Asn-Lys-Pro-Arg-Arg-Pro + Neurotensin 11-13 = H2O H2O + Neurotensin
- BiGG RE1062M (RE1062): Neurotensin 1-10; Pglu-Leu-Tyr-Glu-Asn-Lys-Pro-Arg-Arg-Pro + Neurotensin 11-13 = H2O H2O + Neurotensin
